Relations of Homo sapiens MAK in HumanCyc, through Pathway Commons
These relations were computed from reaction records, so a cited paper may support only one of the underlying steps.

MAK catalyses a step that follows the step catalysed by OGA [PMID 11788610].